MNXR178467: RXN0-5465.c

Reaction: N-acetyl-beta-D-muramate 6-phosphate (MNXM1104008) + G7262-MONOMER (MNXM521733) = CPLX0-7746 (MNXM507159)
Not balanced or not checked.
Compounds:
- N-acetyl-beta-D-muramate 6-phosphate (MNXM1104008; chebi:58721), C11H17NO11P, charge -3, SMILES CC(=O)N[C@@H]1[C@@H](O[C@H](C)C(=O)[O-])[C@H](O)[C@@H](COP(=O)([O-])[O-])O[C@H]1O
- G7262-MONOMER (MNXM521733; seedM:cpd29277)
- CPLX0-7746 (MNXM507159; seedM:cpd29150)

The same reaction in each source database:
- ModelSEED rxn28726 (RXN0-5465.c): N-Acetyl-beta-muramate 6-phosphate + G7262-MONOMER = CPLX0-7746
